MAP3K5
Organism: Homo sapiens
Modification: phosphorylation
Protein name: Mitogen-activated protein kinase kinase kinase 5

Substrates and sites (the sources may list a subunit or partner of the modifying enzyme):
- CDKN1A: Ser98 [KEA, PhosphoSite, REACH, RLIMS-P, SIGNOR, Sparser, phosphoELM; PMID 17325029]
- DAXX: Ser176 [PhosphoSite, REACH, RLIMS-P, SIGNOR; PMID 19789335, 31350900]; Ser184 [PhosphoSite, REACH, SIGNOR; PMID 19789335, 31350900]
- MAP2K3: Ser218 [HPRD, NCI-PID, PhosphoSite, SIGNOR, phosphoELM; PMID 19920149, 8974401]
- MAP2K4: Thr261 [BEL-Large-Corpus, HPRD, KEA, PhosphoSite, REACH, RLIMS-P, Reactome, SIGNOR, Sparser, phosphoELM; PMID 11053428, 15911620, 16000309, 9162092, 15998799, 19616017, 8974401]
- MAP2K6: Ser207 [HPRD, PhosphoSite, Reactome, phosphoELM]
- MAP3K5: Thr813 [KEA, PhosphoSite, RLIMS-P, SIGNOR; PMID 17937911]; Tyr814 [KEA; PMID 18083107]; Thr838 [HPRD, KEA, PhosphoSite, RLIMS-P, SIGNOR, phosphoELM; PMID 11920685, 15755722, 17456047, 17937911, 19805025, 22654913, 25901786, 25982447, 27655673]; Thr842 [HPRD, KEA, PhosphoSite, RLIMS-P, SIGNOR; PMID 11920685, 17937911]; Ser966 [BEL-Large-Corpus, HPRD, KEA, PhosphoSite, phosphoELM; PMID 10411906]; Ser1029 [KEA; PMID 18669648]
- MAPK14: Thr180 [HPRD, PhosphoSite, phosphoELM]; Tyr182 [HPRD, PhosphoSite, phosphoELM]
- MAPK8: Thr183 [HPRD, PhosphoSite, phosphoELM]; Tyr185 [HPRD, PhosphoSite, phosphoELM]
- MAPRE1: Ser40 [PhosphoSite, RLIMS-P, Sparser; PMID 28039481]; Thr154 [PhosphoSite, RLIMS-P, Sparser; PMID 27721984, 28039481]; Thr206 [PhosphoSite, REACH, RLIMS-P, Sparser; PMID 27721984, 28039481, 29228685]
- PDPK1: Ser394 [PhosphoSite, dbPTM; PMID 22544756]; Ser398 [PhosphoSite, dbPTM; PMID 22544756]
- SIAH1: Thr70 [PhosphoSite]; Thr74 [PhosphoSite]; Thr235 [PhosphoSite]; Thr239 [PhosphoSite]
- STRAP: Thr175 [PhosphoSite, Sparser; PMID 29849900]; Ser179 [PhosphoSite, RLIMS-P, Sparser; PMID 19880523, 29849900]
- TNNT2: Ser189 [HPRD; PMID 12819028]; Thr191 [HPRD, KEA; PMID 12819028]; Thr194 [HPRD, KEA; PMID 12819028]; Ser195 [HPRD, KEA; PMID 12819028]; Ser198 [HPRD, KEA; PMID 12819028]; Thr201 [HPRD, KEA; PMID 12819028]; Thr204 [HPRD, PhosphoSite]; Ser205 [HPRD, KEA; PMID 12819028]; Ser208 [HPRD, PhosphoSite]
- ZNF622: Ser314 [PhosphoSite, SIGNOR; PMID 21771788]; Thr318 [PhosphoSite, SIGNOR; PMID 21771788]